YHR131C (SGD:S000001173)
Organism: Saccharomyces cerevisiae S288C
Type: Gene Ontology causal activity model

Annotated activities:
- YHR131C has no recorded molecular function [GO_REF:0000015]
- YHR131C has no recorded biological process [GO_REF:0000015]
Other statements:
- YHR131C (located in cytoplasm) [PMID 14562095]
- YHR131C (located in cytosol) [PMID 26928762]